Pathway figure: Key metabolic pathways
Paper: Metabolomic profiling of intensity-dependent responses to acute exercise in healthy humans. Jianxiu Liu, et al. J Transl Med. 2026;24(NA). PMC13072661, F5

Caption: Key metabolic pathways. Integrated metabolic map of pathway alterations across exercise intensities. The schematic depicts the TCA cycle (blue) and interconnected pathways: arginine biosynthesis (red); arginine and proline (yellow); alanine, aspartate, and glutamate (green); butanoate (purple); and histidine (brown) metabolism. Embedded bar graphs show metabolite abundance in HIIT, MICT, and LIT groups (mean ± SEM). Statistical significance was determined using linear mixed models (*P < 0.05, **P < 0.01, ***P < 0.001)
